Protein: UNC119 (unc-119 lipid binding chaperone)
Species: Homo sapiens
Database: PhosphoSitePlus regulatory sites
Protein type: Adaptor/scaffold
UniProt: Q13432

Modified sites with a known effect (1):
- Y194 phosphorylation: KNTCEHIyDFPPLSE | domain GMP_PDE_delta | function: molecular association, regulation | process: signaling pathway regulation | protein binding: KRas iso2 (induced) | note: UNC119A-KRAS-RASSF6-MDM2-p53 pathway | PMID 32554467
